One subsystem of iCW773R, a genome-scale metabolic model of Corynebacterium glutamicum ATCC 13032: 21 reactions and 72 genes.
The model file names no subsystems; reactions are grouped by the subsystem or pathway that their identifiers have in BiGG, VMH, KEGG or MetaCyc, so a group may be only a fragment of its pathway.

1. Alanyl-tRNA synthetase, EC 6.1.1.7
   L-Alanine + ATP + tRNA(Ala) → L-Alanyl-tRNA(Ala) + AMP + Diphosphate  (cytosol)
   Genes: (alaS [Cgl1632] and cgtRNA_3529) or cgtRNA_3530 or cgtRNA_3532 or cgtRNA_3580

2. Arginyl-tRNA synthetase, EC 6.1.1.19
   L-Arginine + ATP + tRNA(Arg) → AMP + L-Arginyl-tRNA(Arg) + Diphosphate  (cytosol)
   Genes: (argS [Cgl1179] and cgtRNA_3536) or cgtRNA_3537 or cgtRNA_3549 or cgtRNA_3552 or cgtRNA_3575

3. Asparaginyl-tRNA synthetase, EC 6.1.1.22
   L-Asparagine + ATP + tRNA(Asn) → AMP + L-Asparaginyl-tRNA(Asn) + Diphosphate  (cytosol)
   Genes: cgtRNA_3571 or cgtRNA_3572

4. Aspartyl-tRNA synthetase, EC 6.1.1.12, 6.1.1.23
   L-Aspartate + ATP + tRNA(Asp) → AMP + L-Aspartyl-tRNA(Asp) + Diphosphate  (cytosol)
   Genes: aspS [Cgl1635]

5. Cysteinyl-tRNA synthetase, EC 6.1.1.15, 6.1.1.16
   ATP + L-Cysteine + tRNA(Cys) → AMP + L-Cysteinyl-tRNA(Cys) + Diphosphate  (cytosol)
   Genes: cysS [Cgl2641] or (Cgl0368 and cgtRNA_3564)

6. Glutaminyl-tRNA synthetase, EC 6.1.1.18
   ATP + L-Glutamine + tRNA(Gln) → AMP + L-Glutaminyl-tRNA(Gln) + Diphosphate  (cytosol)
   Genes: Cgl1259 and gatC [Cgl1246] and gatA [Cgl1247]

7. Glycyl-tRNA synthetase, EC 6.1.1.14
   ATP + Glycine + tRNA(Gly) → AMP + Glycyl-tRNA(Gly) + Diphosphate  (cytosol)
   Genes: (CGL_RS11295 [Cgl2278] and cgtRNA_3562) or cgtRNA_3565 or cgtRNA_3567 or cgtRNA_3574 or cgtRNA_3587

8. Histidyl-tRNA synthetase, EC 6.1.1.21
   ATP + L-Histidine + tRNA(His) → AMP + L-Histidyl-tRNA(His) + Diphosphate  (cytosol)
   Genes: cg1885 and cgtRNA_3576

9. Isoleucyl-tRNA synthetase, EC 6.1.1.5
   ATP + L-Isoleucine + tRNA(Ile) → AMP + L-Isoleucyl-tRNA(Ile) + Diphosphate  (cytosol)
   Genes: (ileS [Cgl2148] and cgtRNA_3528) or cgtRNA_2531

10. Leucyl-tRNA synthetase, EC 6.1.1.4
   ATP + L-Leucine + tRNA(Leu) → AMP + L-Leucyl-tRNA(Leu) + Diphosphate  (cytosol)
   Genes: (leuS [Cgl3018] and cgtRNA_3533) or cgtRNA_3551 or cgtRNA_3558 or cgtRNA_3560 or cgtRNA_3561 or cgtRNA_3579

11. Lysyl-tRNA synthetase, EC 6.1.1.6
   ATP + L-Lysine + tRNA(Lys) → AMP + L-Lysine-tRNA (Lys) + Diphosphate  (cytosol)
   Genes: (lysS [Cgl2687] and cgtRNA_3577) or cgtRNA_3578 or cgtRNA_3585

12. Methionyl-tRNA synthetase, EC 6.1.1.10
   ATP + L-Methionine + tRNA(Met) → AMP + L-Methionyl-tRNA (Met) + Diphosphate  (cytosol)
   Genes: (metG [Cgl0893] and cgtRNA_3545) or cgtRNA_3547 or cgtRNA_3548 or cgtRNA_3570

13. Methionyl-tRNA formyltransferase, EC 2.1.2.9
   10-Formyltetrahydrofolate + L-Methionyl-tRNA (Met) → N-Formylmethionyl-tRNA + H+ + 5,6,7,8-Tetrahydrofolate  (cytosol)
   Genes: fmt [Cgl1600] or metG [Cgl0893]

14. Phenylalanyl-tRNA synthetase, EC 6.1.1.20
   ATP + L-Phenylalanine + tRNA(Phe) → AMP + L-Phenylalanyl-tRNA(Phe) + Diphosphate  (cytosol)
   Genes: Cgl1389 and pheT [Cgl1390]

15. Prolyl-tRNA synthetase, EC 6.1.1.15
   ATP + L-Proline + tRNA(Pro) → AMP + Diphosphate + L-Prolyl-tRNA(Pro)  (cytosol)
   Genes: (CGL_RS09920 [Cgl1994] and cgtRNA_3540) or cgtRNA_3559 or cgtRNA_3573

16. Seryl-tRNA synthetase, EC 6.1.1.11
   ATP + L-Serine + tRNA(Ser) → AMP + Diphosphate + L-Seryl-tRNA(Ser)  (cytosol)
   Genes: (serS [Cgl2893] and cgtRNA_3534) or cgtRNA_3535 or cgtRNA_3538 or cgtRNA_3579

17. Seryl-tRNA synthetase (selenocystein), EC 6.1.1.11
   ATP + L-Serine + tRNA(SeCys) → AMP + Diphosphate + L-Seryl-tRNA(Ser)  (cytosol)
   Genes: serS [Cgl2893]

18. Threonyl-tRNA synthetase, EC 6.1.1.3
   ATP + L-Threonine + tRNA(Thr) → AMP + Diphosphate + L-Threonyl-tRNA(Thr)  (cytosol)
   Genes: (Cgl1671 and cgtRNA_3541) or cgtRNA_3543 or cgtRNA_3544 or cgtRNA_3586

19. Tryptophanyl-tRNA synthetase, EC 6.1.1.2
   ATP + tRNA(Trp) + L-Tryptophan → AMP + Diphosphate + L-Tryptophanyl-tRNA(Trp)  (cytosol)
   Genes: trpS [Cgl0677] and cgtRNA_3546

20. tyrosyl-tRNA synthetase, EC 6.1.1.1
   ATP + tRNA(Tyr) + L-Tyrosine → AMP + Diphosphate + L-Tyrosyl-tRNA(Tyr)  (cytosol)
   Genes: tyrS [Cgl1406] and cgtRNA_3542

21. Valyl-tRNA synthetase, EC 6.1.1.9
   ATP + tRNA(Val) + L-Valine → AMP + Diphosphate + L-Valyl-tRNA(Val)  (cytosol)
   Genes: (CGL_RS11780 [Cgl2376] and cgtRNA_3563) or cgtRNA_3566 or cgtRNA_3568 or cgtRNA_3569

Genes: alaS, cgtRNA_3529, cgtRNA_3530, cgtRNA_3532, cgtRNA_3580, argS, cgtRNA_3536, cgtRNA_3537, cgtRNA_3549, cgtRNA_3552, cgtRNA_3575, cgtRNA_3571, cgtRNA_3572, aspS, cysS, Cgl0368, cgtRNA_3564, fmt, metG, Cgl1259, gatC, gatA, CGL_RS11295, cgtRNA_3562, cgtRNA_3565, cgtRNA_3567, cgtRNA_3574, cgtRNA_3587, cg1885, cgtRNA_3576, ileS, cgtRNA_3528, cgtRNA_2531, leuS, cgtRNA_3533, cgtRNA_3551, cgtRNA_3558, cgtRNA_3560, cgtRNA_3561, cgtRNA_3579, lysS, cgtRNA_3577, cgtRNA_3578, cgtRNA_3585, cgtRNA_3545, cgtRNA_3547, cgtRNA_3548, cgtRNA_3570, Cgl1389, pheT, CGL_RS09920, cgtRNA_3540, cgtRNA_3559, cgtRNA_3573, serS, cgtRNA_3534, cgtRNA_3535, cgtRNA_3538, Cgl1671, cgtRNA_3541, cgtRNA_3543, cgtRNA_3544, cgtRNA_3586, trpS, cgtRNA_3546, tyrS, cgtRNA_3542, CGL_RS11780, cgtRNA_3563, cgtRNA_3566, cgtRNA_3568, cgtRNA_3569

Subsystem: tRNA charging